Organism: Saccharomyces cerevisiae S288C
General function: signal transduction
Specific function: GTPase-activating protein for RHO1. Must be involved in the normal assembly or function or both of actin. Plays an essential role only at low temperatures.

## Pathways
Stress-activated signalling pathways: cell wall stress test 1 (PW007861)

## Gene Ontology
Function: signal transduction; cytoskeleton; negative regulation of protein kinase C signaling; negative regulation of Rho protein signal transduction; positive regulation of GTPase activity; regulation of actin cytoskeleton organization; regulation of fungal-type cell wall organization; cell cortex; GTPase activator activity

Protein: GTPase-activating protein SAC7 (SAC7, YDR389W, UniProt P17121)